Phosphatidylserine decarboxylase proenzyme 2 (PSD2, YGR170W, UniProt P53037); also called Phosphatidylserine decarboxylase 2 beta chain, Phosphatidylserine decarboxylase 2 alpha chain

Organism: Saccharomyces cerevisiae S288C
EC: 4.1.1.65
Location: Golgi apparatus, Golgi stack. Vacuole
General function: Involved in protein binding
Specific function: May be involved in the regulation of phospholipid biosynthesis and interorganelle trafficking of phosphatidylserine

Reactions:
PC(14:0/16:0) => PE(14:0/16:1(9Z)) + Carbon dioxide

Pathways:
Glycerophospholipid metabolism (PW002493); Glycerophospholipid metabolism (ec00564)

Metabolites:
Carbon dioxide

Gene Ontology:
Function: lyase activity; carbon-carbon lyase activity; carboxy-lyase activity; phosphatidylserine decarboxylase activity; catalytic activity
Process: organophosphate metabolic process; phospholipid metabolic process; phospholipid biosynthetic process; metabolic process

References:
PMID 7890740, PMID 9290212, PMID 9169869, PMID 18407956